CtsR regulon
Lactobacillus rhamnosus GG, RegPrecise 3

Biological process: Heat shock response
Effector: Heat shock
Regulator family: CtsR
Regulator locus tag: LGG_02500
Regulog: CtsR - Lactobacillaceae
Regulator type: Transcription factor
Regulation mode: repressor
Size: 5 genes in 4 operons
Method: comparative genomics reconstruction; positions are relative to the first gene's start codon

Regulated operons:
- clpB. Site: AATAGTTTGACCTTAACTGACCAA at -73 (score 6.2). Genes: clpB (LGG_01367): ATP-binding subunit of Clp protease and DnaK/DnaJ chaperones.
- ctsR-clpC. Site: ATAGTCAAGATTGGTCAAAGTCAA at -39 (score -0). Genes: ctsR (LGG_02500): Stress and heat shock response transcriptional regulator CtsR, CtsR family; clpC (LGG_02499): ATP-dependent Clp protease ATP-binding subunit ClpC.
- clpE. Site: TAGGTCAAGAAAGGTCAAACCTTT at -69 (score 0.1). Genes: clpE (LGG_01823): ATP-dependent Clp protease, ATP-binding subunit ClpE.
- clpP. Site: AAATCTTTGACCTTATTTGACTTT at -88 (score 7). Genes: clpP (LGG_00931): ATP-dependent Clp protease proteolytic subunit (EC 3.4.21.92).
